Methane metabolism in an organism that the file does not name
Subsystem of OptFlux repository model iCyj826, a genome-scale metabolic model of an organism that the file does not name. It holds 3 reactions and 5 genes.
The model file names no subsystems; reactions are grouped by the subsystem or pathway that their identifiers have in BiGG, VMH, KEGG or MetaCyc, so a group may be only a fragment of its pathway.

- H2O + D-fructose-1,6-bisphosphate => H+ + Phosphate + D-fructose-6-phosphate in the cytosol. D-Fructose-1,6-bisphosphate 1-phosphohydrolase (EC 3.1.3.11), encoded by Cyan7822_4171 or Cyan7822_2919.
- D-fructose-1,6-bisphosphate <=> Glycerone-phosphate + Glyceraldehyde3-phosphate in the cytosol. D-Fructose-1,6-bisphosphate D-glyceraldehyde-3-phosphate-lyase (EC 4.1.2.13), encoded by Cyan7822_1659 or Cyan7822_1612.
- H2O + (2R)-Phosphosulfolactate => H+ + Phosphate + (2R)-3-Sulfolactate in the cytosol. (R)-2-phospho-3-sulfolactate phosphohydrolase (EC 3.1.3.71), encoded by Cyan7822_2146.

Genes: Cyan7822_4171, Cyan7822_2919, Cyan7822_1659, Cyan7822_1612, Cyan7822_2146